# Carlina oxide
KEGG compound C08399

[Properties]
- Formula: C13H10O
- Exact mass: 182.0732
- Mol weight: 182.2179

[Cross-references]
- CAS: 502-22-7
- PubChem: 10595
- ChEBI: 3420
- KNApSAcK: C00001276
- NIKKAJI: J2.370.689J
